MNXR178992: TRANS-RXNAVI-26732.ce.brachyexp.L-ARABITOL_L-ARABITOL

Reaction: H(+) [side 1] + ADP [side 1] + L-arabinitol [side 1] + phosphate [side 1] = ATP [side 1] + L-arabinitol [side 2] + H2O [side 1]
Mass and charge balanced. Transport between compartments.

The same reaction in each source database:
- ModelSEED rxn29772 (TRANS-RXNAVI-26732.ce.brachyexp.L-ARABITOL_L-ARABITOL): H2O [inside] + ATP [inside] + L-Lyxitol [outside] = ADP [inside] + Phosphate [inside] + H+ [inside] + L-Lyxitol [inside]
